MNXR191493: alcohol dehydrogenase (nicotinoprotein)

Reaction: ethanol (MNXM1108092) + a mycofactocinone (MNXM1134532) = a mycofactocinol (MNXM1134531) + acetaldehyde (MNXM75)
Not balanced or not checked.
Compounds:
- ethanol (MNXM1108092; chebi:16236), C2H6O, charge 0, SMILES CCO
- a mycofactocinone (MNXM1134532; metacycM:Mycofactocinones), C19H24NO8*, charge 0, SMILES [*]O[C@H]1[C@H](O)[C@@H](O)[C@H](OC2=CC=C(CC3NC(=O)C(=O)C3(C)C)C=C2)O[C@@H]1CO
- a mycofactocinol (MNXM1134531; metacycM:Mycofactocinols), C19H26NO8*, charge 0, SMILES [*]O[C@H]1[C@H](O)[C@@H](O)[C@H](OC2=CC=C(CC3NC(O)=C(O)C3(C)C)C=C2)O[C@@H]1CO
- acetaldehyde (MNXM75; chebi:15343), C2H4O, charge 0, SMILES CC=O
EC numbers: 1.1.99.36 (alcohol dehydrogenase (nicotinoprotein))

The same reaction in each source database:
- MetaCyc RXN-11454: ethanol + a mycofactocinone => acetaldehyde + a mycofactocinol
